Organism: Homo sapiens

Subunits:
Ectonucleoside triphosphate diphosphohydrolase 1 (ENTPD1, UniProt P49961), EC 3.6.1.5. In the nervous system, could hydrolyze ATP and other nucleotides to regulate purinergic neurotransmission. Could also be implicated in the prevention of platelet aggregation by hydrolyzing platelet-activating ADP to AMP. Hydrolyzes ATP and ADP equally well.
Ran-specific GTPase-activating protein (RANBP1, UniProt P43487). Inhibits GTP exchange on Ran. Forms a Ran-GTP-RANBP1 trimeric complex. Increase GTP hydrolysis induced by the Ran GTPase activating protein RANGAP1. May act in an intracellular signaling pathway which may control the progression through the cell cycle by regulating the transport of protein and nucleic acids across the nuclear membrane

Enzyme or complex: RANBMP-CD39 complex